# 9,11-endoperoxide prostaglandin H2 reductase
KEGG ortholog K23486
Symbol: PGFS
EC: 1.1.1.-

[Reactions catalysed]
* Prostaglandin H2 + NADPH + H+ <=> Prostaglandin F2alpha + NADP+ (R02264)

[Pathways]
* Arachidonic acid metabolism (map00590)
* Metabolic pathways (map01100)

[References]
* Samaras N and Spithill TW. The developmentally regulated P100/11E gene of Leishmania major shows homology to a superfamily of reductase genes. J Biol Chem 264:4251-4 (1989) PMID:2918000
* Kabututu Z et al. Prostaglandin production from arachidonic acid and evidence for a 9,11-endoperoxide prostaglandin H2 reductase in Leishmania. Int J Parasitol 33:221-8 (2003) doi:10.1016/S0020-7519(02)00254-0
